Compound: (+)-Eremophilene
KEGG compound C21684
Also called: (3S,4aS,5R)-4a,5-Dimethyl-3-(prop-1-en-2-yl)-1,2,3,4,4a,5,6,7-octahydronaphthalene

[Properties]
- Formula: C15H24
- Exact mass: 204.1878
- Mol weight: 204.3511

[Reactions]
- trans,trans-Farnesyl diphosphate <=> (+)-Eremophilene + Diphosphate (R11829, EC 4.2.3.164)

[Cross-references]
- PubChem: 350078261
- ChEBI: 137562
